Pathway: heparan sulfate biosynthesis
Organism: Homo sapiens (Human)

Class: [Isoform 1]: Glycan metabolism

Member: Bifunctional heparan sulfate N-deacetylase/N-sulfotransferase 1, gene NDST1, UniProt P52848, EC 3.5.1.-, 2.8.2.8
  N-acetyl-alpha-D-glucosaminyl-[heparan sulfate](n) + H2O => alpha-D-glucosaminyl-[heparan sulfate](n) + acetate [RHEA:70587] PMID:35137078
  alpha-D-glucosaminyl-[heparan sulfate](n) + 3'-phosphoadenylyl sulfate => N-sulfo-alpha-D-glucosaminyl-[heparan sulfate](n) + adenosine 3',5'-bisphosphate + 2 H(+) [RHEA:21980] PMID:35137078, PMID:9230113, PMID:9744796
  Location: [Isoform 1]: Golgi apparatus, trans-Golgi network membrane; Single-pass type II membrane protein. Golgi apparatus, cis-Golgi network membrane; Single-pass type II membrane protein. [Isoform 3]: Golgi apparatus, cis-Golgi network membrane; Single-pass type II membrane protein
  Function: [Isoform 1]: Essential bifunctional enzyme that catalyzes both the N-deacetylation and the N-sulfation of glucosamine (GlcNAc) of the glycosaminoglycan in heparan sulfate (PubMed:35137078, PubMed:9230113, PubMed:9744796). Modifies the GlcNAc-GlcA disaccharide repeating sugar backbone to make N-sulfated heparosan, a prerequisite substrate for later modifications in heparin biosynthesis (PubMed:9230113). Plays a role in determining the extent and pattern of sulfation of heparan sulfate. Participates in biosynthesis of heparan sulfate that can ultimately serve as L-selectin ligands, thereby playing a role in inflammatory response (By similarity). Required for the exosomal release of SDCBP, CD63 and syndecan (PubMed:22660413).
  Function: [Isoform 3]: Lacks both N-deacetylase and N-sulfotransferase activities. Acts as a dominant negative on isoform 1, likely by changing the composition of enzyme complexes responsible for elongation and modification of heparan sulfates.
  Evidence for the pathway: curator inference (PMID:9230113, PMID:9744796)
